Curated chemical-gene interactions, Comparative Toxicogenomics Database
Organism: Rattus norvegicus

Effects on cell and tissue processes:
- [Selenium deficiency affects amino acid metabolic process] which results in increased abundance of the compound analog, in Heart (PMID 38796086)

Compound: methyl-lysine (MeSH C000729587)
